Regulon: BH0651 regulon
Species: Bacillus cereus ATCC 14579
Database: RegPrecise 3
Biological process: Multidrug resistance; Multidrug efflux
Regulator family: GntR/Others
Regulator locus tag: BC4222
Regulog: BH0651 - Bacillales
Regulator type: Transcription factor
Size: 6 genes in 1 operons
Method: comparative genomics reconstruction; positions are relative to the first gene's start codon

Regulated operons:
Operon BH0651-BH0652-BH0653-BH0653-BH0653-BH0653
  Site: TGTATATACTGTATATATAAGGTATATACAGTATATACA at -55 (score 8.9)
  BH0651 (BC4222): Transcriptional regulator, GntR family
  BH0652 (BC4221): ABC-type multidrug transport system, ATPase component
  BH0653 (BC4220): ABC-type multidrug transport system, permease component
  BH0653 (BC4219): ABC-type multidrug transport system, permease component
  BH0653 (BC4218): ABC-type multidrug transport system, permease component
  BH0653 (BC4217): ABC-type multidrug transport system, permease component
